Relations of Homo sapiens SDF4 in Comparative Toxicogenomics Database, through Pathway Commons

SDF4 is affected by FR900359 [PMID 37730182]; Salinomycin [PMID 19682730]; acrolein [PMID 32699268]; alpha-pinene [PMID 32699268]; aristolochic acid A [PMID 33212167]; bisphenol A [PMID 34186270]; cobalt dichloride [PMID 19376846]; ivermectin [PMID 32959892]; lead(0) [PMID 19921347]; methylmercury chloride [PMID 28001369]; ozone [PMID 32699268, 35430440]; perfluorooctanoic acid [PMID 26879310]; silicon dioxide [PMID 34973136]; valproic acid [PMID 23179753, 29154799]; volatile organic compound [PMID 32699268].